ModelSEED biochemistry: EC 4.1.3

70 reactions.

R05063 (rxn03432): H2O + Acetyl-CoA + 2-Oxovalerate <=> CoA + H+ + 2-Propylmalate. EC 4.1.3.-; KEGG R05063
R05298 (rxn03610): Pyruvate + Propanal <=> 4-Hydroxy-2-oxohexanoate. EC 4.1.3.-, 4.1.3.39, 4.1.3.43; dG'0 -2.7 +/- 0.3 kcal/mol (eQuilibrator); KEGG R05298; MetaCyc RXN-12735; BiGG HOPNTAL2; Rhea 36003, 36004, 36005, 36006; also called 4-hydroxy-2-oxohexanoate aldolase; 4-hydroxy-2-oxohexanoate pyruvate-lyase (propanal-forming); 4-hydroxy-2-oxopentanoate aldolase(p-xylene)
R08213 (rxn10434): Acetyl-CoA + 2-Oxoglutarate <=> CoA + H+ + trans-homoaconitate. EC 4.1.3.-; KEGG R08213; MetaCyc R205-RXN; BiGG AKGCAL; also called alpha-ketoglutarate:CoA ligase
R08331 (rxn11858): H2O + Acetyl-CoA + 2-Oxoadipate => CoA + H+ + (R)-(homo)2citrate. EC 4.1.3.-; dG'0 -9.3 +/- 0.5 kcal/mol (eQuilibrator); KEGG R08331; MetaCyc R211-RXN; Rhea 44924, 44925, 44926, 44927; also called acetyl-CoA:2-oxoadipate C-acetyltransferase (thioester-hydrolysing, carboxymethyl forming)
R08332 (rxn11859): H2O + Acetyl-CoA + 2-Oxopimelate <=> CoA + H+ + (R)-(homo)3citrate. EC 4.1.3.-; dG'0 -8.5 +/- 0.4 kcal/mol (eQuilibrator); KEGG R08332; MetaCyc R215-RXN; Rhea 44928, 44929, 44930, 44931; also called acetyl-CoA:2-oxopimelate C-acetyltransferase (thioester-hydrolysing, carboxymethyl forming)
R09185 (rxn16047): cis-4-(8-Hydroxypyren-7-yl)-2-oxobut-3-enoate <=> Formate + 10-Oxabenzo[def]chrysen-9-one. EC 4.1.3.-; KEGG R09185
(R)-citramalyl-CoA lyase (rxn23485): (R)-citramalyl-CoA <=> Pyruvate + Acetyl-CoA. EC 4.1.3.-, 4.1.3.46; dG'0 3.1 +/- 0.4 kcal/mol (eQuilibrator); MetaCyc RXN-13231; Rhea 38275, 38276, 38277, 38278
2-keto-4-hydroxy-5-phosphonopentanoate aldolase (rxn41724): Oxaloacetate + H+ + Phosphonoacetaldehyde <=> CO2 + 2-keto-4-hydroxy-5-phosphopentanoate. EC 4.1.3.-; MetaCyc RXN-15545
isocitrate glyoxylate-lyase (succinate-forming) (rxn00336): Isocitrate <=> Succinate + Glyoxalate. EC 4.1.3.1; dG'0 2.9 +/- 1.0 kcal/mol (openTECR); KEGG R00479; BiGG ICL, ICL1, ICL2; also called Isocitrate Lyase; Isocitrate glyoxylate-lyase; Isocitrate lyase
isocitrate glyoxylate-lyase (succinate-forming) (rxn15045): D-threo-Isocitric acid <=> Succinate + Glyoxalate. EC 4.1.3.1; dG'0 2.9 +/- 1.0 kcal/mol (openTECR); KEGG R00479; MetaCyc ISOCIT-CLEAV-RXN; Rhea 13245, 13246, 13247, 13248; also called ICL; Isocitrase; Isocitratase; Isocitrate lyase
isocitrate glyoxylate-lyase (succinate-forming) (rxn15046): D-erythro-Isocitric acid <=> Succinate + Glyoxalate. EC 4.1.3.1; dG'0 2.9 +/- 1.0 kcal/mol (openTECR); KEGG R00479
isocitrate glyoxylate-lyase (rxn19941): D-threo-Isocitric acid <=> Succinate + Glyoxalate. EC 4.1.3.1; dG'0 2.9 +/- 1.0 kcal/mol (openTECR); KEGG R00479; MetaCyc ISOCIT-CLEAV-RXN; Rhea 13245, 13246, 13247, 13248; also called ICL; Isocitrase; Isocitratase; Isocitrate lyase; obsolete duplicate of rxn15045, rxn27953, rxn38159
glyoxylate-succinate condensation (rxn27953): D-threo-Isocitric acid <=> Succinate + Glyoxalate. EC 4.1.3.1; dG'0 2.9 +/- 1.0 kcal/mol (openTECR); KEGG R00479; MetaCyc ISOCIT-CLEAV-RXN; Rhea 13245, 13246, 13247, 13248; also called ICL; Isocitrase; Isocitratase; Isocitrate lyase; obsolete duplicate of rxn15045, rxn19941, rxn38159
Isocitrate lyase (rxn33532): Isocitrate <=> Succinate + Glyoxalate. EC 4.1.3.1; dG'0 2.9 +/- 1.0 kcal/mol (openTECR); KEGG R00479; BiGG ICL, ICL1, ICL2; also called Isocitrate glyoxylate-lyase; isocitrate glyoxylate-lyase (succinate-forming); obsolete duplicate of rxn00336, rxn33534, rxn33880
Isocitrate lyase (rxn33534): Isocitrate <=> Succinate + Glyoxalate. EC 4.1.3.1; dG'0 2.9 +/- 1.0 kcal/mol (openTECR); KEGG R00479; BiGG ICL, ICL1, ICL2; also called Isocitrate glyoxylate-lyase; isocitrate glyoxylate-lyase (succinate-forming); obsolete duplicate of rxn00336, rxn33532, rxn33880
Isocitrate Lyase (rxn33880): Isocitrate <=> Succinate + Glyoxalate. EC 4.1.3.1; dG'0 2.9 +/- 1.0 kcal/mol (openTECR); KEGG R00479; BiGG ICL, ICL1, ICL2; also called Isocitrate glyoxylate-lyase; isocitrate glyoxylate-lyase (succinate-forming); obsolete duplicate of rxn00336, rxn33532, rxn33534
ISOCIT-CLEAV-RXN.d (rxn38159): D-threo-Isocitric acid <=> Succinate + Glyoxalate. EC 4.1.3.1; dG'0 2.9 +/- 1.0 kcal/mol (openTECR); KEGG R00479; MetaCyc ISOCIT-CLEAV-RXN; Rhea 13245, 13246, 13247, 13248; also called ICL; Isocitrase; Isocitratase; Isocitrate lyase; obsolete duplicate of rxn15045, rxn19941, rxn27953
N-Acetylneuraminate pyruvate-lyase (N-acetyl-D-mannosamine-forming) (rxn15266): N-Acetyl-alpha-neuraminate <=> Pyruvate + N-Acetyl-D-mannosamine. EC 4.1.3.3; dG'0 1.7 +/- 0.4 kcal/mol (openTECR); KEGG R01811
N-Acetylneuraminate pyruvate-lyase (N-acetyl-D-mannosamine-forming) (rxn15267): N-Acetyl-beta-neuraminate <=> Pyruvate + N-Acetyl-D-mannosamine. EC 4.1.3.3; dG'0 1.7 +/- 0.4 kcal/mol (openTECR); KEGG R01811
sialic aldolase (rxn19038): Neu5Ac <=> Pyruvate + N-acetyl-beta-D-mannosamine. EC 4.1.3.3; dG'0 1.7 +/- 0.4 kcal/mol (openTECR); MetaCyc ACNEULY-RXN; also called N-acetylneuraminate aldolase; N-acetylneuraminate lyase; N-acetylneuraminate pyruvate-lyase; N-acetylneuraminate pyruvate-lyase (N-acetyl-D-mannosamine-forming)
unnamed reaction (rxn42933): N-Acetyl-beta-neuraminate <=> Pyruvate + N-acetyl-beta-D-mannosamine. EC 4.1.3.3; dG'0 1.7 +/- 0.4 kcal/mol (openTECR); MetaCyc RXN-15313
(S)-3-hydroxy-3-methylglutaryl-CoA acetoacetate-lyase (acetyl-CoA-forming) (rxn00991): HMG-CoA <=> Acetyl-CoA + Acetoacetate. EC 4.1.3.4; dG'0 -2.8 +/- 0.7 kcal/mol (eQuilibrator); KEGG R01360; MetaCyc HYDROXYMETHYLGLUTARYL-COA-LYASE-RXN; BiGG HMGL; Rhea 24404, 24405, 24406, 24407; also called (S)-3-Hydroxy-3-methylglutaryl-CoA acetoacetate-lyase; (S)-3-hydroxy-3-methylglutaryl-CoA acetoacetate-lyase; 3-hydroxy-3-methylglutarate-CoA lyase; 3-hydroxy-3-methylglutaryl CoA cleaving enzyme
hydroxymethylglutaryl coenzyme A lyase (rxn27937): HMG-CoA <=> Acetyl-CoA + Acetoacetate. EC 4.1.3.4; dG'0 -2.8 +/- 0.7 kcal/mol (eQuilibrator); KEGG R01360; MetaCyc HYDROXYMETHYLGLUTARYL-COA-LYASE-RXN; BiGG HMGL; Rhea 24404, 24405, 24406, 24407; also called (S)-3-Hydroxy-3-methylglutaryl-CoA acetoacetate-lyase; (S)-3-hydroxy-3-methylglutaryl-CoA acetoacetate-lyase; (S)-3-hydroxy-3-methylglutaryl-CoA acetoacetate-lyase (acetyl-CoA-forming); 3-hydroxy-3-methylglutarate-CoA lyase; obsolete duplicate of rxn00991
citrate oxaloacetate-lyase (forming acetate from the pro-S carboxymethyl group of citrate) (rxn00265): Citrate <=> Acetate + Oxaloacetate. EC 4.1.3.6; dG'0 1.6 +/- 0.7 kcal/mol (openTECR); KEGG R00362; MetaCyc CITLY-RXN; BiGG CITL, CITLr; Rhea 10760, 10761, 10762, 10763; also called Citrate lyase; Citrate lyase (reversible); Citrate oxaloacetate-lyase ((pro-3S)-CH2COO- -->acetate); citrase
3-oxalomalate glyoxylate-lyase (oxaloacetate-forming) (rxn00334): 3-Oxalomalate <=> Oxaloacetate + Glyoxalate. EC 4.1.3.13; dG'0 2.3 +/- 0.8 kcal/mol (eQuilibrator); KEGG R00477; MetaCyc OXALOMALATE-LYASE-RXN; Rhea 22032, 22033, 22034, 22035; also called 3-Oxalomalate glyoxylate-lyase; 3-oxalomalate glyoxylate-lyase; oxalomalate lyase
erythro-3-hydroxy-Ls-aspartate glyoxylate-lyase (glycine-forming) (rxn00335): erythro-3-Hydroxy-L-aspartate <=> Glycine + Glyoxalate. EC 4.1.3.14; dG'0 0.8 +/- 0.7 kcal/mol (eQuilibrator); KEGG R00478; MetaCyc RXN-11769; Rhea 14377, 14378, 14379, 14380; also called L-erythro-3-hydroxy-aspartate glyoxylate-lyase (glycine-forming); L-erythro-3-hydroxyaspartate aldolase; L-erythro-beta-hydroxyaspartate aldolase; L-erythro-beta-hydroxyaspartate glycine-lyase
4-hydroxy-2-oxoglutarate glyoxylate-lyase (pyruvate-forming) (rxn00328): 4-Hydroxy-2-oxoglutarate <=> Pyruvate + Glyoxalate. EC 4.1.3.16, 4.1.3.42; dG'0 2.8 +/- 0.4 kcal/mol (openTECR); KEGG R00470; MetaCyc 4OH2OXOGLUTARALDOL-RXN; BiGG DDPGA; Rhea 18169, 18170, 18171, 18172; also called 2-dehydro-3-deoxy-phosphogluconatealdolase; 2-keto-4-hydroxybutyrate aldolase; 2-keto-4-hydroxyglutarate aldolase; 2-keto-4-hydroxyglutaric aldolase
2-keto-4-hydroxyglutaric aldolase (rxn18964): 4-Hydroxy-2-oxoglutarate <=> Pyruvate + Glyoxalate. EC 4.1.3.16, 4.1.3.42; dG'0 2.8 +/- 0.4 kcal/mol (openTECR); KEGG R00470; MetaCyc 4OH2OXOGLUTARALDOL-RXN; BiGG DDPGA; Rhea 18169, 18170, 18171, 18172; also called 2-dehydro-3-deoxy-phosphogluconatealdolase; 2-keto-4-hydroxybutyrate aldolase; 2-keto-4-hydroxyglutarate aldolase; 2-oxo-4-hydroxyglutarate aldolase; obsolete duplicate of rxn00328
4-hydroxy-4-methyl-2-oxoglutarate pyruvate-lyase (pyruvate-forming) (rxn00004): Parapyruvate <=> 2 Pyruvate. EC 4.1.3.17; dG'0 4.2 +/- 0.6 kcal/mol (eQuilibrator); KEGG R00008; Rhea 22748, 22749, 22750, 22751; also called 4-Hydroxy-4-methyl-2-oxoglutarate pyruvate-lyase
4-carboxy-4-hydroxy-2-oxoadipate oxaloacetate-lyase (pyruvate-forming) (rxn00255): 4-Carboxy-4-hydroxy-2-oxoadipate <=> Pyruvate + Oxaloacetate. EC 4.1.3.17; dG'0 3.2 +/- 0.7 kcal/mol (eQuilibrator); KEGG R00350; MetaCyc RXN-2464; Rhea 28935, 28936, 28937, 28938; also called 4-Hydroxy-4-carboxymethyl-2-oxoglutarate pyruvate-lyase; 4-carboxy-4-hydroxy-2-oxoadipate aldolase
4-oxalcitromalate aldolase (rxn12707): 4-oxalcitromalate <=> Pyruvate + Oxaloacetate. EC 4.1.3.17
gamma-methyl-gamma-hydroxy-alpha-ketoglutaric aldolase (rxn18929): CPD-187 <=> 2 Pyruvate. EC 4.1.3.17; dG'0 4.2 +/- 0.6 kcal/mol (eQuilibrator); MetaCyc 4.1.3.17-RXN; also called 4-hydroxy-4-methyl-2-ketoglutarate aldolase; 4-hydroxy-4-methyl-2-oxoglutarate aldolase; 4-hydroxy-4-methyl-2-oxoglutarate pyruvate-lyase; 4-hydroxy-4-methyl-2-oxoglutarate pyruvate-lyase (pyruvate-forming)
RXN-12074.c (rxn18930): (D)-4-hydroxy-4-methyl-2-oxoglutarate <=> 2 Pyruvate. EC 4.1.3.17; dG'0 4.2 +/- 0.6 kcal/mol (eQuilibrator); MetaCyc RXN-12074
Acetolactate Synthase (rxn33933): 2 Pyruvate <=> CO2 + Chlroroplastic 2-Acetolactate. EC 4.1.3.18; not balanced as written (CPDFORMERROR)
(2S)-2-hydroxy-2-methylbutanedioate pyruvate-lyase (acetate-forming) (rxn00234): S-Citramalate <=> Pyruvate + Acetate. EC 4.1.3.22; dG'0 0.9 +/- 0.9 kcal/mol (openTECR); KEGG R00325; MetaCyc CITRAMALATE-LYASE-RXN; Rhea 15545, 15546, 15547, 15548; also called (+)-citramalate pyruvate-lyase; (2S)-2-hydroxy-2-methylbutanedioate pyruvate-lyase; (3S)-citramalate pyruvate-lyase; (S)-citramalate lyase
(3S)-citramalyl-CoA pyruvate-lyase (acetyl-CoA-forming) (rxn00177): L-Citramalyl-CoA <=> Pyruvate + Acetyl-CoA. EC 4.1.3.24, 4.1.3.25; dG'0 3.1 +/- 0.4 kcal/mol (eQuilibrator); KEGG R00237; MetaCyc CITRAMALYL-COA-LYASE-RXN; Rhea 22612, 22613, 22614, 22615; also called (+)-CMA-CoA lyase; (3S)-Citramalyl-CoA pyruvate-lyase; (3S)-citramalyl-CoA pyruvate-lyase; citramalyl coenzyme A lyase
(3S)-3-carboxy-3-hydroxypropanoyl-CoA glyoxylate-lyase (acetyl-CoA-forming) (rxn00331): Malyl-CoA <=> Acetyl-CoA + Glyoxalate. EC 4.1.3.24; dG'0 3.5 +/- 0.0 kcal/mol (openTECR); KEGG R00473; MetaCyc MALYL-COA-LYASE-RXN; BiGG MCAL; Rhea 16629, 16630, 16631, 16632; also called (3S)-3-Carboxy-3-hydroxypropanoyl-CoA glyoxylate-lyase; (3S)-3-carboxy-3-hydroxypropanoyl-CoA glyoxylate-lyase; L-malyl-CoA glyoxylate-lyase (acetyl-CoA-forming); Malyl-CoA lyase
L-erythro-3-Methylmalyl-CoA glyoxylate-lyase (propanoyl-CoA-forming) (rxn00682): Glyoxalate + Propionyl-CoA <=> L-erythro-3-Methylmalyl-CoA. EC 4.1.3.24; KEGG R00934
3-Hydroxy-3-(4-methylpent-3-en-1-yl)-glutaryl-CoA-lyase (rxn02987): Acetate + 7-Methyl-3-oxooctanoyl-CoA => H2O + 3-Hydroxy-3-(4-methylpent-3-en-1-yl)glutaryl-CoA. EC 4.1.3.26; not balanced as written (MI:O:-1)
3-hydroxy-3-(4-methylpent-3-en-1-yl)glutaryl-CoA acetate-lyase (7-methyl-3-oxooct-6-enoyl-CoA-forming) (rxn07879): 3-Hydroxy-3-(4-methylpent-3-en-1-yl)glutaryl-CoA <=> Acetate + 7-Methyl-3-oxo-6-octenoyl-CoA. EC 4.1.3.26, 4.1.3.4; dG'0 2.1 +/- 0.4 kcal/mol (eQuilibrator); KEGG R08090; MetaCyc 4.1.3.26-RXN; Rhea 23084, 23085, 23086, 23087; also called (7-methyl-3-oxooct-6-enoyl-CoA-forming); 3-hydroxy-3-(4-methylpent-3-en-1-yl)glutaryl-CoA acetate-lyase; 3-hydroxy-3-isohexenylglutaryl coenzyme A lyase; 3-hydroxy-3-isohexenylglutaryl-CoA isopentenylacetoacetyl-CoA-lyase
chorismate pyruvate-lyase (amino-accepting; anthranilate-forming) (rxn00726): NH3 + Chorismate => H2O + Pyruvate + H+ + Anthranilate. EC 4.1.3.27; KEGG R00985; BiGG ANS2; also called Anthranilate synthase, ammonia; anthranilatesynthase2; chorismate pyruvate-lyase (amino-accepting; anthranilate-forming)
Chorismate pyruvate-lyase (amino-accepting) (rxn00727): L-Glutamine + Chorismate => Pyruvate + L-Glutamate + H+ + Anthranilate. EC 4.1.3.27; KEGG R00986; MetaCyc ANTHRANSYN-RXN; BiGG ANS, ANS1, TRP2_1, TRP3_1; Rhea 21732, 21733, 21734, 21735; also called TrpE; anthranilate synthase; anthranilate synthase component II; anthranilate synthesis
anthranilate synthetase (rxn27709): L-Glutamine + Chorismate => Pyruvate + L-Glutamate + H+ + Anthranilate. EC 4.1.3.27; KEGG R00986; MetaCyc ANTHRANSYN-RXN; BiGG ANS, ANS1, TRP2_1, TRP3_1; Rhea 21732, 21733, 21734, 21735; also called Chorismate pyruvate-lyase (amino-accepting); TrpE; anthranilate synthase; anthranilate synthase component II; obsolete duplicate of rxn00727, rxn38042, rxn38043
chorismate pyruvate-lyase (amino-accepting; anthranilate-forming) (rxn32242): NH3 + Chorismate => H2O + Pyruvate + H+ + Anthranilate. EC 4.1.3.27; KEGG R00985; BiGG ANS2; also called Anthranilate synthase, ammonia; anthranilatesynthase2; chorismate pyruvate-lyase (amino-accepting; anthranilate-forming); obsolete duplicate of rxn00726, rxn35359
Anthranilate synthase, ammonia (rxn35359): NH3 + Chorismate => H2O + Pyruvate + H+ + Anthranilate. EC 4.1.3.27; KEGG R00985; BiGG ANS2; also called anthranilatesynthase2; chorismate pyruvate-lyase (amino-accepting; anthranilate-forming); obsolete duplicate of rxn00726, rxn32242
ANTHRANSYN-RXN.n (rxn38042): L-Glutamine + Chorismate => Pyruvate + L-Glutamate + H+ + Anthranilate. EC 4.1.3.27; KEGG R00986; MetaCyc ANTHRANSYN-RXN; BiGG ANS, ANS1, TRP2_1, TRP3_1; Rhea 21732, 21733, 21734, 21735; also called Chorismate pyruvate-lyase (amino-accepting); TrpE; anthranilate synthase; anthranilate synthase component II; obsolete duplicate of rxn00727, rxn27709, rxn38043
ANTHRANSYN-RXN.w (rxn38043): L-Glutamine + Chorismate => Pyruvate + L-Glutamate + H+ + Anthranilate. EC 4.1.3.27; KEGG R00986; MetaCyc ANTHRANSYN-RXN; BiGG ANS, ANS1, TRP2_1, TRP3_1; Rhea 21732, 21733, 21734, 21735; also called Chorismate pyruvate-lyase (amino-accepting); TrpE; anthranilate synthase; anthranilate synthase component II; obsolete duplicate of rxn00727, rxn27709, rxn38042
(2S,3R)-3-hydroxybutane-1,2,3-tricarboxylate pyruvate-lyase (succinate-forming) (rxn00289): Methylisocitrate <=> Pyruvate + Succinate. EC 4.1.3.30; dG'0 5.0 +/- 1.3 kcal/mol (Group contribution); KEGG R00409; MetaCyc METHYLISOCITRATE-LYASE-RXN; BiGG MCITL2, MCITL2m, MCL, MICITL; Rhea 16809, 16810, 16811, 16812; also called (2S,3R)-3-Hydroxybutane-1,2,3-tricarboxylate pyruvate-lyase; (2S,3R)-3-hydroxybutane-1,2,3-tricarboxylate pyruvate-lyase; 2-methylisocitrate lyase; MICL
methyisocitrate lyase, mitochondrial (rxn09402): 2-Methylcitrate <=> Pyruvate + Succinate. EC 4.1.3.30; dG'0 5.0 +/- 1.3 kcal/mol (Group contribution); also called methyisocitrate lyase
methylisocitrate lyase (rxn30406): Methylisocitrate <=> Pyruvate + Succinate. EC 4.1.3.30; dG'0 5.0 +/- 1.3 kcal/mol (Group contribution); KEGG R00409; MetaCyc METHYLISOCITRATE-LYASE-RXN; BiGG MCITL2, MCITL2m, MCL, MICITL; Rhea 16809, 16810, 16811, 16812; also called (2S,3R)-3-Hydroxybutane-1,2,3-tricarboxylate pyruvate-lyase; (2S,3R)-3-hydroxybutane-1,2,3-tricarboxylate pyruvate-lyase; (2S,3R)-3-hydroxybutane-1,2,3-tricarboxylate pyruvate-lyase (succinate-forming); 2-methylisocitrate lyase; obsolete duplicate of rxn00289, rxn31857, rxn31866
(2S,3R)-3-hydroxybutane-1,2,3-tricarboxylate pyruvate-lyase (rxn31857): Methylisocitrate <=> Pyruvate + Succinate. EC 4.1.3.30; dG'0 5.0 +/- 1.3 kcal/mol (Group contribution); KEGG R00409; MetaCyc METHYLISOCITRATE-LYASE-RXN; BiGG MCITL2, MCITL2m, MCL, MICITL; Rhea 16809, 16810, 16811, 16812; also called (2S,3R)-3-hydroxybutane-1,2,3-tricarboxylate pyruvate-lyase (succinate-forming); 2-methylisocitrate lyase; MICL; methylisocitrate lyase; obsolete duplicate of rxn00289, rxn30406, rxn31866
(2S,3R)-3-hydroxybutane-1,2,3-tricarboxylate pyruvate-lyase (rxn31866): Methylisocitrate <=> Pyruvate + Succinate. EC 4.1.3.30; dG'0 5.0 +/- 1.3 kcal/mol (Group contribution); KEGG R00409; MetaCyc METHYLISOCITRATE-LYASE-RXN; BiGG MCITL2, MCITL2m, MCL, MICITL; Rhea 16809, 16810, 16811, 16812; also called (2S,3R)-3-hydroxybutane-1,2,3-tricarboxylate pyruvate-lyase (succinate-forming); 2-methylisocitrate lyase; MICL; methylisocitrate lyase; obsolete duplicate of rxn00289, rxn30406, rxn31857
2,3-Dimethylmalate pyruvate-lyase (rxn00987): 2,3-Dimethylmalate <=> Pyruvate + Propionate. EC 4.1.3.32; dG'0 0.4 +/- 0.0 kcal/mol (openTECR); KEGG R01355; MetaCyc 23-DIMETHYLMALATE-LYASE-RXN; Rhea 10472, 10473, 10474, 10475; also called (2R,3S)-2,3-dimethylmalate pyruvate-lyase; (2R,3S)-2,3-dimethylmalate pyruvate-lyase (propanoate-forming); 2,3-dimethylmalate lyase
(3S)-citryl-CoA oxaloacetate-lyase (acetyl-CoA-forming) (rxn00259): (3S)-Citryl-CoA <=> Acetyl-CoA + Oxaloacetate. EC 4.1.3.34; dG'0 3.3 +/- 0.5 kcal/mol (eQuilibrator); KEGG R00354; MetaCyc RXN-7929; Rhea 20812, 20813, 20814, 20815; also called (3S)-Citryl-CoA oxaloacetate-lyase; (3S)-citryl-CoA oxaloacetate-lyase; citryl-CoA lyase
citryl-ACP:oxaloacetate acetyl-ACP lyase (rxn19315): Citrate-Lyase-Citryl-Forms <=> Oxaloacetate + CITRATE-LYASE. EC 4.1.3.34; MetaCyc CITRYLY-RXN; also called (3S)-citryl-CoA oxaloacetate-lyase; citryl-ACP lyase; citryl-CoA lyase; not balanced as written (CPDFORMERROR)
(1-Hydroxycyclohexan-1-yl)acetyl-CoA cyclohexanone-lyase (rxn01599): (1-Hydroxycyclohexan-1-yl)acetyl-CoA <=> Acetyl-CoA + Cyclohexanone. EC 4.1.3.35; dG'0 -2.5 +/- 0.4 kcal/mol (eQuilibrator); KEGG R02232; MetaCyc 4.1.3.35-RXN; Rhea 23868, 23869, 23870, 23871; also called (1-hydroxycyclohexan-1-yl)acetyl-CoA cyclohexanone-lyase (acetyl-CoA-forming); (1-hydroxycyclohexan-1-yl)acetyl-CoA lyase
O-Succinylbenzoyl-CoA 1,4-dihydroxy-2-naphthoate-lyase (rxn02898): Succinylbenzoyl-CoA => CoA + 1-4-Dihydroxy-2-naphthoate. EC 4.1.3.36; KEGG R04150; BiGG NPHS, NPHSr; also called naphthoate synthase; naphthoate synthase (reversible); naphthoatesynthase
4-(2-carboxyphenyl)-4-oxobutanoyl-CoA dehydratase (cyclizing) (rxn05024): H+ + Succinylbenzoyl-CoA => H2O + 1,4-Dihydroxy-2-naphthoyl-CoA. EC 4.1.3.36; KEGG R07263; MetaCyc NAPHTHOATE-SYN-RXN; Rhea 26562, 26563, 26564, 26565; also called 1,4-dihydroxy-2-naphthoate synthase; 1,4-dihydroxy-2-naphthoyl-CoA synthase; MenB; dihydroxynaphthoate synthase
naphthoate synthase (rxn32673): H+ + Succinylbenzoyl-CoA => H2O + 1,4-Dihydroxy-2-naphthoyl-CoA. EC 4.1.3.36; KEGG R07263; MetaCyc NAPHTHOATE-SYN-RXN; Rhea 26562, 26563, 26564, 26565; also called 1,4-dihydroxy-2-naphthoate synthase; 1,4-dihydroxy-2-naphthoyl-CoA synthase; 4-(2-carboxyphenyl)-4-oxobutanoyl-CoA dehydratase (cyclizing); MenB; obsolete duplicate of rxn05024
4-amino-4-deoxychorismate pyruvate-lyase (rxn03841): ADC => Pyruvate + H+ + ABEE. EC 4.1.3.38; KEGG R05553; MetaCyc ADCLY-RXN; BiGG ADCL, U88; Rhea 16201, 16202, 16203, 16204; also called 4-amino-4-deoxychorismate lyase; 4-amino-4-deoxychorismate pyruvate-lyase (4-aminobenzoate-forming); 4-aminobenzoate synthase; 4-aminobenzoatesynthase
aminodeoxychorismate lyase (rxn19071): ADC => Pyruvate + H+ + ABEE. EC 4.1.3.38; KEGG R05553; MetaCyc ADCLY-RXN; BiGG ADCL, U88; Rhea 16201, 16202, 16203, 16204; also called 4-amino-4-deoxychorismate lyase; 4-amino-4-deoxychorismate pyruvate-lyase; 4-amino-4-deoxychorismate pyruvate-lyase (4-aminobenzoate-forming); 4-aminobenzoate synthase; obsolete duplicate of rxn03841
4-hydroxy-2-oxopentanoate pyruvate-lyase (acetaldehyde-forming) (rxn00540): Pyruvate + Acetaldehyde <=> 4-Hydroxy-2-oxovalerate. EC 4.1.3.39; dG'0 -2.4 +/- 0.5 kcal/mol (eQuilibrator); KEGG R00750; MetaCyc MHPELY-RXN; BiGG HOPNTAL, HOPNTAL3; Rhea 22624, 22625, 22626, 22627; also called 4-hydroxy-2-ketovalerate aldolase; 4-hydroxy-2-oxopentanoate aldolase; 4-hydroxy-2-oxopentanoate aldolase(m-xylene); 4-hydroxy-2-oxopentanoate pyruvate-lyase
chorismate pyruvate-lyase (4-hydroxybenzoate-forming) (rxn00966): Chorismate => Pyruvate + 4-Hydroxybenzoate. EC 4.1.3.40; KEGG R01302; MetaCyc CHORPYRLY-RXN; BiGG CHRPL, TRP2_2, TRP3_3; Rhea 16505, 16506, 16507, 16508; also called CL; CPL; Chorismate pyruvate lyase; UbiC
threo-3-hydroxy-D-aspartate glyoxylate-lyase (glycine-forming) (rxn16563): threo-3-Hydroxy-D-aspartate <=> Glycine + Glyoxalate. EC 4.1.3.41; dG'0 0.8 +/- 0.7 kcal/mol (eQuilibrator); KEGG R09717; MetaCyc RXN-11768; Rhea 27938, 27939, 27940, 27941; also called 3-hydroxy-D-aspartate aldolase; 3-hydroxy-D-aspartate glyoxylate-lyase (glycine-forming); D-3-hydroxyaspartate aldolase
D-erythro-3-hydroxyaspartate glyoxylate-lyase (glycine-forming) (rxn16564): D-erythro-3-Hydroxyaspartate <=> Glycine + Glyoxalate. EC 4.1.3.41; dG'0 5.0 +/- 1.1 kcal/mol (Group contribution); KEGG R09718; MetaCyc 3-HYDROXYASPARTATE-ALDOLASE-RXN; Rhea 27934, 27935, 27936, 27937; also called 3-hydroxy-D-aspartate aldolase; 3-hydroxy-D-aspartate glyoxylate-lyase (glycine-forming); D-3-hydroxyaspartate aldolase
(4S)-4-hydroxy-2-oxoglutarate glyoxylate-lyase (pyruvate-forming) (rxn40125): (4S)-4-Hydroxy-2-oxoglutarate <=> Pyruvate + Glyoxalate. EC 4.1.3.42; dG'0 2.8 +/- 0.4 kcal/mol (openTECR); KEGG R10283; MetaCyc RXN-13990; Rhea 35639, 35640, 35641, 35642; also called L-4-hydroxy-2-oxoglutarate aldolase
tRNA(Phe)-N1-methylguanine,pyruvate acetaldehyde-lyase [tRNA(Phe)-4-demethylwyosine-forming, decarboxylating, dehydrating] (rxn40321): S-Adenosyl-L-methionine + Pyruvate + rRNA containing N1-methylguanine <=> H2O + CO2 + L-Methionine + 5'-Deoxyadenosine + 4-Demethylwyosine in tRNA(Phe). EC 4.1.3.44; KEGG R10552
unnamed reaction (rxn44895): S-Adenosyl-L-methionine + Pyruvate + tRNA containing N1-methylguanine <=> H2O + CO2 + L-Methionine + 5'-Deoxyadenosine + tRNAPhe-Containing-4-demethylwyosine-37. EC 4.1.3.44; MetaCyc RXN-14516
chorismate pyruvate-lyase (3-hydroxybenzoate-forming) (rxn40351): Chorismate => Pyruvate + 3-Hydroxybenzoate. EC 4.1.3.45; KEGG R10597; MetaCyc RXN-14940; Rhea 38315, 38316, 38317, 38318
(3R)-citramalyl-CoA pyruvate-lyase (acetyl-CoA-forming) (rxn40417): (3R)-Citramalyl-CoA <=> Pyruvate + Acetyl-CoA. EC 4.1.3.46; dG'0 3.1 +/- 0.4 kcal/mol (eQuilibrator); KEGG R10674